Organism: Clostridium perfringens (strain 13 / Type A)

Member: Arginine regulator, gene argR1 (CPE0172), UniProt Q46172
  Location: Cytoplasm
  Function: Regulates the transcription of the arc operon, involved in arginine catabolism.

Sub-pathway: carbamoyl phosphate from L-arginine
Step 1 of 2: Arginine deiminase, gene arcA (CPE0168), UniProt P0C2E1, EC 3.5.3.6
  L-arginine + H2O = L-citrulline + NH4(+) [RHEA:19597]
  Location: Cytoplasm
Step 2 of 2: Ornithine carbamoyltransferase, catabolic, gene arcB (CPE0169), UniProt P0C2E4, EC 2.1.3.3
  carbamoyl phosphate + L-ornithine = L-citrulline + phosphate + H(+) [RHEA:19513]
  Location: Cytoplasm

Pathway: L-arginine degradation via ADI pathway (amino-acid degradation) in Clostridium perfringens (strain 13 / Type A).
